Pathway: fatty acid biosynthesis
Organism: Rickettsia conorii (strain ATCC VR-613 / Malish 7)

Class: Lipid metabolism

Member: Acyl carrier protein, gene acpP (RC1185), UniProt Q92GD8
  Location: Cytoplasm
  Function: Carrier of the growing fatty acid chain in fatty acid biosynthesis.
  Evidence for the pathway: by sequence model
Member: 3-oxoacyl-[acyl-carrier-protein] reductase FabG, gene fabG (RC1183), UniProt Q92GE0, EC 1.1.1.100
  a (3R)-hydroxyacyl-[ACP] + NADP(+) = a 3-oxoacyl-[ACP] + NADPH + H(+) [RHEA:17397]
Member: Beta-ketoacyl-[acyl-carrier-protein] synthase III, gene fabH (RC1202), UniProt Q92GC1, EC 2.3.1.180
  malonyl-[ACP] + acetyl-CoA + H(+) = 3-oxobutanoyl-[ACP] + CO2 + CoA [RHEA:12080]
  Location: Cytoplasm
  Evidence for the pathway: by sequence model
Member: Enoyl-[acyl-carrier-protein] reductase [NADH] FabI, gene fabI (RC0494), UniProt Q92IC6, EC 1.3.1.9
  a 2,3-saturated acyl-[ACP] + NAD(+) = a (2E)-enoyl-[ACP] + NADH + H(+) [RHEA:10240]
